Organism: Homo sapiens
Source: DIANA-TarBase

Experimentally supported targets (19):
RAD17 SPART FAM124A SMARCD1 YPEL5 MRPL16 FEM1C UPRT KIAA0040 CGGBP1 TP53BP2 DNAH14 COMMD10 KLHL9 TINF2 HIPK2 PTPRD F11R RBPJ

microRNA: hsa-miR-522-5p
